Organism: Desulfotalea psychrophila (strain LSv54 / DSM 12343)

Sub-pathway: 1,4-dihydroxy-2-naphthoate from chorismate
Step 2 of 7: 2-succinyl-5-enolpyruvyl-6-hydroxy-3-cyclohexene-1-carboxylate synthase, gene menD (DP0253), UniProt Q6ARP3, EC 2.2.1.9
  isochorismate + 2-oxoglutarate + H(+) = 5-enolpyruvoyl-6-hydroxy-2-succinyl-cyclohex-3-ene-1-carboxylate + CO2 [RHEA:25593]
  Cofactors: Mg(2+), Mn(2+), thiamine diphosphate
  Function: Catalyzes the thiamine diphosphate-dependent decarboxylation of 2-oxoglutarate and the subsequent addition of the resulting succinic semialdehyde-thiamine pyrophosphate anion to isochorismate to yield 2-succinyl-5-enolpyruvyl-6-hydroxy-3-cyclohexene-1-carboxylate (SEPHCHC).
  Evidence for the pathway: by sequence model
Step 4 of 7: o-succinylbenzoate synthase, gene menC (DP0251), UniProt Q6ARP5, EC 4.2.1.113
  (1R,6R)-6-hydroxy-2-succinyl-cyclohexa-2,4-diene-1-carboxylate = 2-succinylbenzoate + H2O [RHEA:10196] PMID:24872444
  Cofactors: a divalent metal cation
  Evidence for the pathway: by similarity

Pathway: 1,4-dihydroxy-2-naphthoate biosynthesis (quinol/quinone metabolism) in Desulfotalea psychrophila (strain LSv54 / DSM 12343).
